EC 5.1.3.24: N-acetylneuraminate epimerase

Reaction catalysed:
- N-acetyl-alpha-neuraminate = N-acetyl-beta-neuraminate
Other names: alpha-N-acetylneuraminic acid epimerase; sialic acid epimerase; sialic acid mutarotase
Comments:
- Sialoglycoconjugates present in vertebrates are linked exclusively by alpha-linkages and are released in alpha form during degradation.
- This enzyme accelerates maturotation to the beta form via the open form (which also occurs as a slow spontaneous reaction).
- The open form is necessary for further metabolism by the bacteria.
- Formerly EC 5.1.3.n1.
Class: Isomerases (EC 5.-.-.-) > Racemases and epimerases (EC 5.1.-.-) > Acting on carbohydrates and derivatives (EC 5.1.3.-)
Rhea reactions: N-acetyl-alpha-neuraminate = N-acetyl-beta-neuraminate (RHEA:25233)

Swiss-Prot proteins (41 in 40 organisms):
- Brucella abortus (strain 2308): nanM (Q2YK69)
- Brucella abortus biovar 1 (strain 9-941): nanM (Q577K1)
- Brucella melitensis biotype 1 (strain ATCC 23456 / CCUG 17765 / NCTC 10094 / 16M): nanM (Q8YBP3)
- Brucella ovis (strain ATCC 25840 / 63/290 / NCTC 10512): nanM (A5VU94)
- Brucella suis (strain ATCC 23445 / NCTC 10510): nanM (A9WYA0)
- Escherichia coli (strain K12): nanM (P39371)
- Escherichia coli (strain UTI89 / UPEC): nanM (Q1R2K5)
- Escherichia coli O139:H28 (strain E24377A / ETEC): nanM (A7ZVK8)
- Escherichia coli O157:H7: nanM (Q8X554)
- Escherichia coli O1:K1 / APEC: nanM (A1AJH6)
- Escherichia coli O6:H1 (strain CFT073 / ATCC 700928 / UPEC): nanM1 (Q8CVR2), nanM2 (Q8CVG5)
- Escherichia coli O6:K15:H31 (strain 536 / UPEC): nanM (Q0T900)
- Escherichia coli O9:H4 (strain HS): nanM (A8A834)
- Haemophilus influenzae (strain 86-028NP): nanM (Q4QP39)
- Haemophilus influenzae (strain ATCC 51907 / DSM 11121 / KW20 / Rd): nanM (P44544)
- Haemophilus influenzae (strain PittEE): nanM (A5UB03)
- Haemophilus influenzae (strain PittGG): nanM (A5UFV3)
- Pasteurella multocida (strain Pm70): nanM (Q9CKB7)
- Salmonella arizonae (strain ATCC BAA-731 / CDC346-86 / RSK2980): nanM (A9MH34)
- Salmonella choleraesuis (strain SC-B67): nanM (Q57QM5)
- Salmonella enteritidis PT4 (strain P125109): nanM (B5R066)
- Salmonella newport (strain SL254): nanM (B4T2W1)
- Salmonella paratyphi B (strain ATCC BAA-1250 / SPB7): nanM (A9N6P2)
- Salmonella schwarzengrund (strain CVM19633): nanM (B4TSP0)
- Salmonella typhi: nanM (Q8Z7N0)
- Salmonella typhimurium (strain LT2 / SGSC1412 / ATCC 700720): nanM (Q8ZQ34)
- Shigella boydii serotype 4 (strain Sb227): nanM (Q31T32)
- Shigella flexneri: nanM (Q83IN1)
- Shigella flexneri serotype 5b (strain 8401): nanM (Q0SXL5)
- Shigella sonnei (strain Ss046): nanM (Q3YU63)
- Vibrio cholerae serotype O1 (strain ATCC 39315 / El Tor Inaba N16961): nanM (Q9KR69)
- Vibrio cholerae serotype O1 (strain ATCC 39541 / Classical Ogawa 395 / O395): nanM (A5F7B3)
- Vibrio vulnificus (strain YJ016): nanM (Q7MD39)
- Yersinia enterocolitica serotype O:8 / biotype 1B (strain NCTC 13174 / 8081): nanM (A1JMV0)
- Yersinia pestis: nanM (Q7CI10)
- Yersinia pestis (strain Pestoides F): nanM (A4TK48)
- Yersinia pestis bv. Antiqua (strain Antiqua): nanM (Q1C8L8)
- Yersinia pestis bv. Antiqua (strain Nepal516): nanM (Q1CHD7)
- Yersinia pseudotuberculosis serotype I (strain IP32953): nanM (Q66BP2)
- Yersinia pseudotuberculosis serotype O:1b (strain IP 31758): nanM (A7FJ01)
